iECSF_1327: Cysteine Metabolism
Organism: Escherichia coli SE15
14 reactions and 25 genes.

1. Alanyl aminopeptidase (cys-gly), EC 3.4.11.2, 3.4.13.18, 3.4.11.23, 3.4.11.1, 3.4.13.-
   Cys Gly + H2O → L-Cysteine + Glycine  (cytosol)
   Genes: ECSF_0240 or ECSF_0853 or ECSF_4148 or ECSF_2367

2. Cysteine Desulfhydrase, EC 4.4.1.28, 4.4.1.8, 4.4.1.1
   L-Cysteine + H2O → Hydrogen sulfide + Ammonium + Pyruvate  (cytosol)
   Genes: ECSF_3553 or ECSF_2837

3. Cysteine synthase, EC 2.5.1.47, 2.5.1.65
   O-Acetyl-L-serine + Hydrogen sulfide → Acetate + L-Cysteine + H+  (cytosol)
   Genes: ECSF_2278 or ECSF_2284

4. D-cysteine desulfhydrase, EC 4.4.1.15
   D-Cysteine + H2O → Hydrogen sulfide + Ammonium + Pyruvate  (cytosol)
   Genes: ECSF_1771

5. L-cysteine sulfinic acid desulfurase, EC 4.1.1.12, 4.4.1.1
   3-Sulfino-L-alanine + 2 H+ → L-Alanine + Sulfur dioxide  (cytosol)
   Genes: ECSF_2601

6. 3-mercaptopyruvate sulfurtransferase, EC 2.8.1.2
   Hydrogen cyanide + Mercaptopyruvate → H+ + Pyruvate + Thiocyanate  (cytosol)
   Genes: ECSF_2365

7. Sulfate adenyltransferase, EC 2.7.7.4
   ATP + GTP + H2O + Sulfate → Adenosine 5'-phosphosulfate + GDP + Phosphate + Diphosphate  (cytosol)
   Genes: ECSF_2547 and ECSF_2548

8. Adenylyl-sulfate kinase, EC 2.7.1.25
   Adenosine 5'-phosphosulfate + ATP → ADP + H+ + 3'-Phosphoadenylyl sulfate  (cytosol)
   Genes: ECSF_2546

9. Phosphoadenylyl-sulfate reductase (thioredoxin), EC 1.8.4.8
   3'-Phosphoadenylyl sulfate + Reduced thioredoxin → 2 H+ + Adenosine 3',5'-bisphosphate + Sulfite + Oxidized thioredoxin  (cytosol)
   Genes: (ECSF_2551 and ECSF_2421) or (ECSF_2551 and ECSF_3620)

10. 3',5'-bisphosphate nucleotidase, EC 3.1.3.7, 3.1.3.97
   H2O + Adenosine 3',5'-bisphosphate → AMP + Phosphate  (cytosol)
   Genes: ECSF_4108

11. Sulfite reductase (NADPH2), EC 1.8.1.2
   5 H+ + 3 Nicotinamide adenine dinucleotide phosphate - reduced + Sulfite → 3 H2O + Hydrogen sulfide + 3 Nicotinamide adenine dinucleotide phosphate  (cytosol)
   Genes: ECSF_2552 and ECSF_2553

12. Phosphoadenylyl-sulfate reductase (glutaredoxin), EC 1.8.4.8
   Glutaredoxin (reduced) + 3'-Phosphoadenylyl sulfate → Glutaredoxin (oxidized) + 2 H+ + Adenosine 3',5'-bisphosphate + Sulfite  (cytosol)
   Genes: (ECSF_2551 and ECSF_0774) or (ECSF_2551 and ECSF_0963) or (ECSF_2551 and ECSF_1516) or (ECSF_2551 and ECSF_3446)

13. Serine O-acetyltransferase, EC 2.3.1.30
   Acetyl-CoA + L-Serine ⇌ O-Acetyl-L-serine + Coenzyme A  (cytosol)
   Genes: ECSF_3443

14. S-sulfo-L-cysteine sulfite lyase
   2 Reduced glutathione + S-Sulfo-L-cysteine → L-Cysteine + Oxidized glutathione + H+ + Sulfite  (cytosol)

Genes: ECSF_2546, ECSF_0240, ECSF_0853, ECSF_4148, ECSF_2367, ECSF_4108, ECSF_1771, ECSF_3553, ECSF_2837, ECSF_2278, ECSF_2284, ECSF_2601, ECSF_2365, ECSF_2551, ECSF_2421, ECSF_3620, ECSF_0774, ECSF_0963, ECSF_1516, ECSF_3446, ECSF_2547, ECSF_2548, ECSF_3443, ECSF_2552, ECSF_2553